Reaction: ent-cassa-12,15-diene + O2 = ent-cassa-12,15-dien-3beta-ol + H2O
Not balanced or not checked.
Compounds:
- ent-cassa-12,15-diene (MNXM1107104; chebi:50060), C20H32, charge 0, SMILES C=CC1=CC[C@@H]2[C@H](CC[C@@H]3C(C)(C)CCC[C@@]23C)[C@@H]1C
- O2 (MNXM735438; chebi:15379), O2, charge 0, SMILES O=O
- ent-cassa-12,15-dien-3beta-ol (MNXM511766; chebi:72660), C20H32O, charge 0, SMILES C=CC1=CC[C@@H]2[C@H](CC[C@@H]3C(C)(C)[C@H](O)CC[C@@]23C)[C@@H]1C
- H2O (WATER; mnx:WATER), H2O, charge 0, SMILES [H]O[H]

The same reaction in each source database:
- SABIO-RK: O2 + ent-Cassa-12,15-diene = H2O + 3alpha-Hydroxy-ent-cassa-12,15-diene

Names: ent-sandaracopimaradiene 3-hydroxylase
EC numbers: 1.14.14.70 (ent-sandaracopimaradiene 3-hydroxylase)
Source identifiers: SABIO-RK 14864
MetaNetX MNXR172673
